Organism: Bacillus subtilis

Member: Prephenate decarboxylase, gene bacA, UniProt Q8KWT6, EC 4.1.1.100
  prephenate + H(+) = 3-[(4R)-4-hydroxycyclohexa-1,5-dien-1-yl]-2-oxopropanoate + CO2 [RHEA:33499]
  Location: Cytoplasm
  Function: Part of the bacABCDEF operon responsible for the biosynthesis of the nonribosomally synthesized dipeptide antibiotic bacilysin, composed of L-alanine and L-anticapsin. Bacilysin is an irreversible inactivator of the glutaminase domain of glucosamine synthetase. BacA is an unusual prephenate decarboxylase that avoids the typical aromatization of the cyclohexadienol ring of prephenate. BacA catalyzes the protonation of prephenate (1-carboxy-4-hydroxy-alpha-oxo-2,5-cyclohexadiene-1-propanoic acid) at C6 position, followed by a decarboxylation to produce the endocyclic-delta(4),delta(8)-7R-dihydro-hydroxyphenylpyruvate (en-H2HPP). En-H2HPP is able to undergo a slow nonenzymatic isomerization to produce the exocyclic-delta(3),delta(5)-dihydro-hydroxyphenylpyruvate (ex-H2HPP). BacA isomerizes only the pro-R double bond in prephenate.
  Evidence for the pathway: by similarity
Member: H2HPP isomerase, gene bacB, UniProt Q8KWT5, EC 5.3.3.19
  3-[(4R)-4-hydroxycyclohexa-1,5-dien-1-yl]-2-oxopropanoate = 3-[(1E,4R)-4-hydroxycyclohex-2-en-1-ylidene]pyruvate [RHEA:33819]
  Cofactors: Fe(2+), Co(2+)
  Location: Cytoplasm
  Function: Part of the bacABCDEF operon responsible for the biosynthesis of the nonribosomally synthesized dipeptide antibiotic bacilysin, composed of L-alanine and L-anticapsin. Bacilysin is an irreversible inactivator of the glutaminase domain of glucosamine synthetase. BacB catalyzes the allylic isomerization of the endocyclic-delta(4),delta(8)-7R-dihydro-hydroxyphenylpyruvate (en-H2HPP) to generate a mixture of 3E,7R- and 3Z, 7R-olefins of the exocyclic-delta(3),delta(5)-dihydro-hydroxyphenylpyruvate (ex-H2HPP).
  Evidence for the pathway: by similarity
Member: Dihydroanticapsin 7-dehydrogenase, gene bacC, UniProt Q8KWT4, EC 1.1.1.385
  L-dihydroanticapsin + NAD(+) = L-anticapsin + NADH + H(+) [RHEA:44628]
  Function: Part of the bacABCDEFG operon responsible for the biosynthesis of bacilysin, an irreversible inactivator of the glutaminase domain of glucosamine synthetase. Catalyzes the dehydrogenation of the C7-hydroxyl group in the 4S-tetrahydrotyrosine (4S-H4Tyr) to yield anticapsin (epoxycyclohexanonyl-Ala).
  Evidence for the pathway: curator inference (PMID:15609023)
Member: Alanine--anticapsin ligase, gene bacD, UniProt Q8KWT3, EC 6.3.2.49
  L-anticapsin + L-alanine + ATP = bacilysin + ADP + phosphate + H(+) [RHEA:44332]
  Cofactors: Mg(2+)
  Function: Part of the bacABCDEFG operon responsible for the biosynthesis of bacilysin, an irreversible inactivator of the glutaminase domain of glucosamine synthetase. Catalyzes the formation of alpha-dipeptides from various L-amino acids in the presence of ATP. In vivo catalyzes the ligation of L-alanine and L-anticapsin (epoxycyclohexanonyl-Ala) to produce the final bacilysin antibiotic (L-Ala-L-4S-cyclohexenonyl-Ala dipeptide).
  Evidence for the pathway: curator inference (PMID:15609023)

Pathway: bacilysin biosynthesis (antibiotic biosynthesis) in Bacillus subtilis.
